Organism: Salmonella paratyphi C (strain RKS4594)

Sub-pathway: S-methyl-5-thio-alpha-D-ribose 1-phosphate from S-methyl-5'-thioadenosine (hydrolase route)
Step 1 of 2: 5'-methylthioadenosine/S-adenosylhomocysteine nucleosidase, gene mtnN (SPC_0223), UniProt C0Q5S0, EC 3.2.2.9
  S-adenosyl-L-homocysteine + H2O = S-(5-deoxy-D-ribos-5-yl)-L-homocysteine + adenine [RHEA:17805]
  S-methyl-5'-thioadenosine + H2O = 5-(methylsulfanyl)-D-ribose + adenine [RHEA:13617]
  5'-deoxyadenosine + H2O => 5-deoxy-D-ribose + adenine [RHEA:29859]
  Evidence for the pathway: by sequence model

Pathway: L-methionine biosynthesis via salvage pathway (amino-acid biosynthesis) in Salmonella paratyphi C (strain RKS4594).
